Candidate Homo sapiens genes, from OCR of the figure and alias matching: TP53, SMAD2, SMAD3, ANXA2, FOSB, APOE, SETDB1, SOD1
Candidate Mus musculus genes, from OCR of the figure and alias matching: Smad2, Smad3, Anxa2, Fosb, Hoxa, Apoe, Setdb1, Sod1

Caption: Functions and regulatory mechanisms of SETDB1 in different cancers. (A) The expression of SETDB1 differs in various cancers, indicating that SETDB1 may act as oncoprotein or tumour suppressor. (B) In lung cancer, SETDB1 was downregulated by self-mutation, miR-29s/SETDB1/TP53 circuitry, LINC00476, and miR-409-3p, while SETDB1 was upregulated under overexpression/amplification or induced by growth factor. SETDB1 facilitates the development of lung cancer by positively regulating SOD1, AKT methylation and the WNT/β-catenin pathway while negatively regulating the expression of FosB. Additionally, SETDB1 connects with SMAD2/3 and downregulates EMT biomarkers to repress the development of lung cancer.
Paper: The Updating of Biological Functions of Methyltransferase SETDB1 and Its Relevance in Lung Cancer and Mesothelioma. Li Yuan, et al. Int J Mol Sci. 2021 Jul;22(14):7416. PMC8306223, F2
Pathway figure: Updating of Biological Functions of Methyltransferase SETDB1 and Its Relevance in Lung Cancer and Mesothelioma
